Reaction: (Z)-24-ethylidenelophenol (MNXM1371337) = avenasterol (MNXM737159)
Not balanced or not checked.

The same reaction in each source database:
- ModelSEED: 24-Ethylidene lophenol = delta7-Avenasterol

Names: R07485
EC numbers: 1.14.13.72 (Transferred entry: 1.14.18.9)
Source identifiers: ModelSEED rxn07316
MetaNetX MNXR111113
